doxorubicin(6-maleimidocaproyl)hydrazone
organism not stated, Comparative Toxicogenomics Database, MeSH C085780

Doxorubicin(6-maleimidocaproyl)hydrazone binds to protein:
- ALB (PMID 17334177)
